RHEA:77771: 13-cis-retinol + a fatty acyl-CoA = 13-cis-retinyl ester + CoA

Left side:
- 13-cis-retinol: CHEBI:45479; formula C20H30O, charge 0; SMILES CC1=C(/C=C/C(C)=C/C=C/C(C)=C\CO)C(C)(C)CCC1
- a fatty acyl-CoA [fatty acyl-CoA(4−)]: CHEBI:77636; formula C22H31N7O17P3SR, charge -4; SMILES *C(=O)SCCNC(=O)CCNC(=O)[C@H](O)C(C)(C)COP(=O)([O-])OP(=O)([O-])OC[C@H]1O[C@@H](n2cnc3c(N)ncnc32)[C@H](O)[C@@H]1OP(=O)([O-])[O-]
Right side:
- 13-cis-retinyl ester: CHEBI:195359; formula C21H29O2R, charge 0; SMILES *C(=O)OC/C=C(C)\C=C\C=C(C)\C=C\C1=C(C)CCCC1(C)C
- CoA [coenzyme A(4−)]: CHEBI:57287; formula C21H32N7O16P3S, charge -4; SMILES CC(C)(COP(=O)([O-])OP(=O)([O-])OC[C@H]1O[C@@H](n2cnc3c(N)ncnc32)[C@H](O)[C@@H]1OP(=O)([O-])[O-])[C@@H](O)C(=O)NCCC(=O)NCCS
Reaction SMILES (left to right): CC1=C(/C=C/C(C)=C/C=C/C(C)=C\CO)C(C)(C)CCC1.*C(=O)SCCNC(=O)CCNC(=O)[C@H](O)C(C)(C)COP(=O)([O-])OP(=O)([O-])OC[C@H]1O[C@@H](N2C=NC3=C2N=CN=C3N)[C@H](O)[C@@H]1OP(=O)([O-])[O-]>>*C(=O)OC/C=C(C)\C=C\C=C(C)\C=C\C1=C(C)CCCC1(C)C.CC(C)(COP(=O)([O-])OP(=O)([O-])OC[C@H]1O[C@@H](N2C=NC3=C2N=CN=C3N)[C@H](O)[C@@H]1OP(=O)([O-])[O-])[C@@H](O)C(=O)NCCC(=O)NCCS
Status: approved, chemically balanced.
General form of 2 reaction(s):
- 13-cis-retinol + tetradecanoyl-CoA = 13-cis-retinyl tetradecanoate + CoA (RHEA:55280)
- 13-cis-retinol + hexadecanoyl-CoA = 13-cis-retinyl hexadecanoate + CoA (RHEA:55296)

Enzymes curated in Swiss-Prot (2 proteins, 2 organisms):
- Homo sapiens (Human): AWAT2, Acyl-CoA wax alcohol acyltransferase 2 (Q6E213; physiological direction left-to-right; experimental; PMID:24799687)
- Mus musculus (Mouse): Awat2, Acyl-CoA wax alcohol acyltransferase 2 (Q6E1M8; physiological direction left-to-right; experimental; PMID:28096191)

Literature: PMID:24799687
